Possible Homo sapiens genes, matched automatically to the figure's text: GALP, THRB, THRA, CIT, ASPA

Caption: The biosynthetic pathway of L-Homoserine in E. coli and the feedback inhibition on key enzymes
Paper: Metabolic engineering strategies for L-Homoserine production in Escherichia coli. Xin Jin, et al. Microb Cell Fact. 2024;23(NA). PMC11657104, F1
Pathway figure: Biosynthetic pathway of L-Homoserine in E
